Pathway: IMP biosynthesis via de novo pathway
Organism: Streptococcus thermophilus (strain CNRZ 1066)

Class: Purine metabolism

Sub-pathway: 5-amino-1-(5-phospho-D-ribosyl)imidazole from N(2)-formyl-N(1)-(5-phospho-D-ribosyl)glycinamide
Step 2 of 2: Phosphoribosylformylglycinamidine cyclo-ligase, gene purM (str0033), UniProt Q5M203, EC 6.3.3.1
  2-formamido-N(1)-(5-O-phospho-beta-D-ribosyl)acetamidine + ATP = 5-amino-1-(5-phospho-beta-D-ribosyl)imidazole + ADP + phosphate + H(+) [RHEA:23032]
  Location: Cytoplasm
  Evidence for the pathway: by sequence model

Sub-pathway: 5-amino-1-(5-phospho-D-ribosyl)imidazole-4-carboxamide from 5-amino-1-(5-phospho-D-ribosyl)imidazole-4-carboxylate
Step 1 of 2: Phosphoribosylaminoimidazole-succinocarboxamide synthase, gene purC (str0030), UniProt Q5M206, EC 6.3.2.6
  5-amino-1-(5-phospho-D-ribosyl)imidazole-4-carboxylate + L-aspartate + ATP = (2S)-2-[5-amino-1-(5-phospho-beta-D-ribosyl)imidazole-4-carboxamido]succinate + ADP + phosphate + 2 H(+) [RHEA:22628]
  Evidence for the pathway: by sequence model
